Coenzyme A biosynthesis in Sinorhizobium medicae (strain WSM419) (Ensifer medicae)

Class: Cofactor biosynthesis

Sub-pathway: CoA from (R)-pantothenate
Step 1 of 5: Pantothenate kinase, gene coaA (Smed_3257), UniProt A6UEK1, EC 2.7.1.33
  (R)-pantothenate + ATP = (R)-4'-phosphopantothenate + ADP + H(+) [RHEA:16373]
  Location: Cytoplasm
  Evidence for the pathway: by sequence model
